# Azlocillin Drug Metabolism Action Pathway (PW145153)

Organism: Homo sapiens
Category: Drug Action

## Compounds and other labels in the diagram
Azlocillin